Caption: A working model for the regulation of late larval DTC-expressed lag-2. (Top) Under favorable conditions, DAF-7/TGFβ pathway activity inhibits repressor activity of the DAF-3/DAF-5 complex, possibly by interfering with complex formation or stability. lag-2 expression is driven by positive regulators, including HLH-2, which binds the E-box (green), and unknown regulators that bind other conserved sequences (yellow) shown in Fig. S7. DAF-3 may bind both the DBS (blue) and the Cons (red) sequences under favorable conditions, but it is not active. (Bottom) Under unfavorable conditions, the DAF-3/DAF-5 complex is active and represses lag-2 expression, possibly by interfering with non-HLH-2 activators. See Discussion for details.
Paper: Linking the environment, DAF-7/TGFβ signaling and LAG-2/DSL ligand expression in the germline stem cell niche. Olga Pekar, et al. Development. 2017 Aug 15;144(16):2896-2906. PMC5592813, F7
Pathway figure: A working model for the regulation of late larval DTC-expressed lag-2
